Pathway figure: Working model of the plasma membrane damage checkpoint.The plasma membrane damage checkpoint activates the CWI pathway and the Ca2+-dependent signaling cascade
Paper: A new cell cycle checkpoint that senses plasma membrane/cell wall damage in budding yeast. Keiko Kono, et al. Bioessays. ;39(4):10.1002/bies.201600210. PMC5743202, F6
Automatic matches of the figure's words to Homo sapiens gene names (unchecked): CDK1, MAPK14, FLI1, CDC6, MAPK10, MAPK8, MAPK12, ENY2, MAPK3, MAPK13, MAPK1, MAPK9, MAPK11

Caption: A working model of the plasma membrane damage checkpoint.The plasma membrane damage checkpoint activates the CWI pathway and the Ca2+-dependent signaling cascade. The main question that remains to be addressed is how these two pathways are integrated to cell cycle regulations.
